MNXR155699: reaction in the MetaNetX namespace

Reaction: (S)-3-Hydroxydodecanoyl-CoA (MNXM1092755) = (2E)-dodec-2-enoyl-coa (MNXM1092905) + H2O (WATER)
Not balanced or not checked.
Compounds:
- (S)-3-Hydroxydodecanoyl-CoA (MNXM1092755; biggM:d3odeccoa)
- (2E)-dodec-2-enoyl-coa (MNXM1092905; biggM:dodec22encoa)
- H2O (WATER; mnx:WATER), H2O, charge 0, SMILES [H]O[H]

The same reaction in each source database:
- BiGG DDH: (S)-3-Hydroxydodecanoyl-CoA = H2O H2O + (2E)-dodec-2-enoyl-coa
